Metabolic anticipation in Mycobacterium tuberculosis
Metabolic anticipation in Mycobacterium tuberculosis. Hyungjin Eoh, et al. Nat Microbiol. 2017 May 22;2:17084-17084. PMC5540153, F4

Metabolic tracing of hypoxia-induced 12C metabolic stores of glycolytic, pentose phosphate pathway and amino sugar biosynthesis into de novo peptidoglycan biosynthesis following re-aeration at 20% O2 for 0h, 0.5h, 1h, 1.5h, 4h, 8h, and 24h. Changes are shown in stacked bar graph format relative to accumulated levels observed following incubation at 1% O2 for 48h (designated 0h) for either 12C (unlabeled species) or total (12C + all 13C species) of indicated metabolite. Gray font indicates undetected intermediates. D-Glu, D-glutamate; GlcNAc, N-acetylglucosamine; MurNAc, N-acetylmuramic acid; L-Ala, L-alanine; MurNGlyc, glycolyl N-acetylmuramic acid; PEP, phosphoenolpyruvate; Pi, inorganic phosphate; UDP, uridine diphosphate. All values are the average ± SEM of three experimental replicates (n=3) and representative of 2 independent experiments.
